NAD(+)--diphthamide ADP-ribosyltransferase
Rhea reaction RHEA:11820

Enzyme classification: EC 2.4.2.36, NAD(+)--diphthamide ADP-ribosyltransferase
Equation: diphthamide-[translation elongation factor 2] + NAD(+) = N-(ADP-D-ribosyl)diphthamide-[translation elongation factor 2] + nicotinamide + H(+)
Left side:
- diphthamide-[translation elongation factor 2]: GENERIC:10174; reactive part diphthamide residue (CHEBI:16692)
- NAD(+) [NAD(1−)]: CHEBI:57540; formula C21H26N7O14P2, charge -1; SMILES NC(=O)c1ccc[n+]([C@@H]2O[C@H](COP(=O)([O-])OP(=O)([O-])OC[C@H]3O[C@@H](n4cnc5c(N)ncnc54)[C@H](O)[C@@H]3O)[C@@H](O)[C@H]2O)c1
Right side:
- N-(ADP-D-ribosyl)diphthamide-[translation elongation factor 2]: GENERIC:10175; reactive part N-(ADP-D-ribosyl)diphthamide residue (CHEBI:82697)
- nicotinamide: CHEBI:17154; formula C6H6N2O, charge 0; SMILES NC(=O)c1cccnc1
- H(+) [hydron]: CHEBI:15378; formula H, charge 1; SMILES [H+]
Reaction SMILES (left to right): *N[C@@H](CC1=CNC(CC[C@@H](C(N)=O)[N+](C)(C)C)=N1)C(*)=O.NC(=O)C1=CC=C[N+]([C@@H]2O[C@H](COP(=O)([O-])OP(=O)([O-])OC[C@H]3O[C@@H](N4C=NC5=C4N=CN=C5N)[C@H](O)[C@@H]3O)[C@@H](O)[C@H]2O)=C1>>*N[C@@H](CC1=CN([C@H]2O[C@H](COP(=O)([O-])OP(=O)([O-])OC[C@H]3O[C@@H](N4C=NC5=C4N=CN=C5N)[C@H](O)[C@@H]3O)[C@@H](O)[C@H]2O)C(CC[C@@H](C(N)=O)[N+](C)(C)C)=N1)C(*)=O.NC(=O)C1=CC=CN=C1.[H+]
Status: approved, chemically balanced.
Gene Ontology function: GO:0047286 NAD+-diphthamide ADP-ribosyltransferase activity
Cross-references: KEGG R04074; MetaCyc RXN-11372

Enzymes curated in Swiss-Prot (4 proteins, 4 organisms):
- Pseudomonas aeruginosa (strain ATCC 15692 / DSM 22644 / CIP 104116 / JCM 14847 / LMG 12228 / 1C / PRS 101 / PAO1): eta, Exotoxin A (P11439; experimental; PMID:18276581, PMID:2170123)
- Corynephage beta: Diphtheria toxin (P00588)
- Corynephage omega: Diphtheria toxin (P00587)
- Vibrio cholerae: chxA, Cholix toxin (Q5EK40)

Literature: PMID:3927821, PMID:6326138, PMID:18276581
